ATP:D-fructose-6-phosphate 2-phosphotransferase
KEGG reaction R13202

## Equation
ATP + D-Fructose 6-phosphate <=> ADP + beta-D-Fructose 2,6-bisphosphate

## Compounds
  ATP (C00002, C10H16N5O13P3)
  ADP (C00008, C10H15N5O10P2)
  D-Fructose 6-phosphate (C00085, C6H13O9P)
  beta-D-Fructose 2,6-bisphosphate (C00665, C6H14O12P2)

## Substrate-product pairs
  D-Fructose 6-phosphate / beta-D-Fructose 2,6-bisphosphate (RC00152)

## Pathways
  Fructose and mannose metabolism (map00051)
  Metabolic pathways (map01100)

## Enzymes
  6-phosphofructo-2-kinase (EC 2.7.1.105)

## Orthologs
  6-phosphofructo-2-kinase (PFK, K00900): budding yeast PFK26, PFK27
